Disease: N-acetylglutamate synthase deficiency
KEGG disease H01032
Category: Inherited metabolic disorder

N-acetylglutamate synthase (NAGS) deficiency is a rare inborn error of metabolism affecting ammonia detoxification in the urea cycle. The N-acetylglutamate is the absolutely required allosteric activator of the first urea cycle enzyme carbamoylphosphate synthetase 1 (CPS1). In defects of NAGS, the urea cycle function can be severely affected resulting in fatal hyperammonemia in neonatal patients or at any later stage in life. Clinical features of NAGS deficiency include poor feeding, vomiting, altered level of consciousness, seizures, and coma.

## Genes
NAGS (N-acetylglutamate synthase)

## Pathways
Arginine biosynthesis (hsa00220)

## Networks
Urea cycle (nt06010)

## Drugs
Carglumic acid

## Parent group
Primary hyperammonemia (Urea cycle disorders)

## Classification
Human diseases in ICD-11 classification > 05 Endocrine, nutritional or metabolic diseases > Metabolic disorders > Inborn errors of metabolism > 5C50  Inborn errors of amino acid or other organic acid metabolism
Pathway-based classification of diseases > Amino acid metabolism > nt06010  Urea cycle

## Cross-references
ICD-11: 5C50.AY
MeSH: C536109
OMIM: 237310

## References
Caldovic L et al. N-acetylglutamate synthase: structure, function and defects. Mol Genet Metab 100 Suppl 1:S13-9 (2010) doi:10.1016/j.ymgme.2010.02.018
Haberle J. Role of carglumic acid in the treatment of acute hyperammonemia due to N-acetylglutamate synthase deficiency. Ther Clin Risk Manag 7:327-32 (2011) doi:10.2147/TCRM.S12703
